Reaction: formaldehyde + N-methylaniline = N,N-dimethylaniline N-oxide
Mass and charge balanced.
Compounds:
- formaldehyde (MNXM1364673; chebi:16842), CH2O, charge 0, SMILES [H]C([H])=O
- N-methylaniline (MNXM4736; chebi:15733), C7H9N, charge 0, SMILES CNC1=CC=CC=C1
- N,N-dimethylaniline N-oxide (MNXM2260; chebi:17735), C8H11NO, charge 0, SMILES C[N+](C)([O-])C1=CC=CC=C1

The same reaction in each source database:
- KEGG: N,N-Dimethylaniline N-oxide <=> N-Methylaniline + Formaldehyde
- MetaCyc: N,N-dimethylaniline-N-oxide = formaldehyde + N-methylaniline
- Rhea: N,N-dimethylaniline N-oxide = N-methylaniline + formaldehyde
- ModelSEED: N,N-Dimethylaniline N-oxide = Formaldehyde + N-Methylaniline

Names: N,N-dimethylaniline-N-oxide formaldehyde-lyase; N,N-Dimethylaniline-N-oxide formaldehyde-lyase; N,N-dimethylaniline-N-oxide formaldehyde-lyase (N-methylaniline-forming); R03345; dimethylaniline-N-oxide aldolase; microsomal N-oxide dealkylase; microsomal oxidase II
EC numbers: 4.1.2.24 (dimethylaniline-N-oxide aldolase)
Source identifiers: KEGG R03345, MetaCyc DIMETHYLANILINE-N-OXIDE-ALDOLASE-RXN, Rhea 19321, ModelSEED rxn02399
MetaNetX MNXR108108
